Chorismate biosynthesis in Lactococcus lactis subsp. cremoris (strain SK11)

Class: Metabolic intermediate biosynthesis

Sub-pathway: chorismate from D-erythrose 4-phosphate and phosphoenolpyruvate
Step 2 of 7: 3-dehydroquinate synthase, gene aroB (LACR_1920), UniProt Q02XB8, EC 4.2.3.4
  7-phospho-2-dehydro-3-deoxy-D-arabino-heptonate = 3-dehydroquinate + phosphate [RHEA:21968]
  Cofactors: Co(2+), Zn(2+), NAD(+)
  Location: Cytoplasm
  Function: Catalyzes the conversion of 3-deoxy-D-arabino-heptulosonate 7-phosphate (DAHP) to dehydroquinate (DHQ).
  Evidence for the pathway: by sequence model
Step 3 of 7: 3-dehydroquinate dehydratase, gene aroD (LACR_1805), UniProt Q02XM4, EC 4.2.1.10
  3-dehydroquinate = 3-dehydroshikimate + H2O [RHEA:21096]
  Evidence for the pathway: by sequence model
Step 4 of 7: Shikimate dehydrogenase (NADP(+)), gene aroE (LACR_1921), UniProt Q02XB7, EC 1.1.1.25
  shikimate + NADP(+) = 3-dehydroshikimate + NADPH + H(+) [RHEA:17737]
  Evidence for the pathway: by sequence model
Step 5 of 7: Shikimate kinase, gene aroK (LACR_1906), UniProt Q02XD2, EC 2.7.1.71
  shikimate + ATP = 3-phosphoshikimate + ADP + H(+) [RHEA:13121]
  Cofactors: Mg(2+)
  Location: Cytoplasm
  Function: Catalyzes the specific phosphorylation of the 3-hydroxyl group of shikimic acid using ATP as a cosubstrate.
  Evidence for the pathway: by sequence model
Step 6 of 7: 3-phosphoshikimate 1-carboxyvinyltransferase, gene aroA (LACR_1907), UniProt Q02XD1, EC 2.5.1.19
  3-phosphoshikimate + phosphoenolpyruvate => 5-O-(1-carboxyvinyl)-3-phosphoshikimate + phosphate [RHEA:21256]
  Location: Cytoplasm
  Function: Catalyzes the transfer of the enolpyruvyl moiety of phosphoenolpyruvate (PEP) to the 5-hydroxyl of shikimate-3-phosphate (S3P) to produce enolpyruvyl shikimate-3-phosphate and inorganic phosphate.
  Evidence for the pathway: by sequence model
Step 7 of 7: Chorismate synthase, gene aroC (LACR_1916), UniProt Q02XC2, EC 4.2.3.5
  5-O-(1-carboxyvinyl)-3-phosphoshikimate = chorismate + phosphate [RHEA:21020]
  Cofactors: FMNH2
  Evidence for the pathway: by sequence model
